3-Chlorocatechol Degradation (MetaCyc pathway class)

ModelSEED biochemistry holds 16 reactions in this class.

Broader classes: Chlorocatechol Degradation; Chloroaromatic Compound Degradation; Chlorinated Compound Degradation; Aromatic Compound Degradation; Degradation/Utilization/Assimilation

Pathways whose reactions all fall in this class (3):
- 3-chlorocatechol degradation I (ortho) (7 reactions)
- 3-chlorocatechol degradation II (ortho) (7 reactions)
- 3-chlorocatechol degradation III (meta pathway) (7 reactions)